Reaction catalysed:
- a long-chain fatty aldehyde + holo-[ACP] + NADP(+) = a long-chain fatty acyl-[ACP] + NADPH + H(+)
- a long-chain fatty aldehyde + holo-[ACP] + NAD(+) = a long-chain fatty acyl-[ACP] + NADH + H(+)
Rhea reactions: a long-chain fatty aldehyde + holo-[ACP] + NADP(+) = a long-chain fatty acyl-[ACP] + NADPH + H(+) (RHEA:54176); a long-chain fatty aldehyde + holo-[ACP] + NAD(+) = a long-chain fatty acyl-[ACP] + NADH + H(+) (RHEA:54180)
Cofactors recorded on its proteins: a divalent metal cation (2)

Swiss-Prot proteins (2 in 2 organisms):
- Synechococcus elongatus (strain ATCC 33912 / PCC 7942 / FACHB-805) (Anacystis nidulans R2): Synpcc7942_1594 (Q54765)
- Synechocystis sp. (strain ATCC 27184 / PCC 6803 / Kazusa): sll0209 (Q55687)

This is EC 1.2.1.80, long-chain acyl-[acyl-carrier-protein] reductase.
Other names: fatty acyl-[acyl-carrier-protein] reductase
Class: Oxidoreductases (EC 1.-.-.-) > Acting on the aldehyde or oxo group of donors (EC 1.2.-.-) > With NAD(+) or NADP(+) as acceptor (EC 1.2.1.-)
Comments:
- Catalyzes the reaction in the opposite direction.
- This enzyme, purified from the cyanobacterium Synechococcus elongatus PCC 7942, catalyzes the NAD(P)H-dependent reduction of an activated fatty acid (acyl-[acp]) to the corresponding aldehyde.
- Together with EC 4.1.99.5, it is involved in alkane biosynthesis.
- The natural substrates of the enzyme are C16 to C18 activated fatty acids.
